DUMP biosynthesis in Bartonella henselae (strain ATCC 49882 / DSM 28221 / CCUG 30454 / Houston 1) (Rochalimaea henselae)

Class: Pyrimidine metabolism

Sub-pathway: dUMP from dCTP (dUTP route)
Step 2 of 2: Deoxyuridine 5'-triphosphate nucleotidohydrolase, gene dut (BH14690), UniProt Q6G202, EC 3.6.1.23
  dUTP + H2O = dUMP + diphosphate + H(+) [RHEA:10248]
  Cofactors: Mg(2+)
  Evidence for the pathway: by sequence model
